TXNIP, thioredoxin interacting protein (Macaca mulatta)
=======================================================

Lipid-related gene in the LIPID MAPS Proteome Database (LMP014985). Gene ID 698683. UniProt F7EDN0.

Alternate names: thioredoxin-interacting protein;
Map Location: chromosome:1
GO function: enzyme inhibitor activity (IEA)
GO process: cellular response to tumor cell (IEA); keratinocyte differentiation (IEA); negative regulation of cell division (IEA); negative regulation of transcription from RNA polymerase II promoter (IEA); platelet-derived growth factor receptor signaling pathway (IEA); protein import into nucleus (IEA); response to oxidative stress (IEA)
GO component: cytoplasm (IEA)
Domains: Arrestin C-terminal-like domain; Arrestin-like, N-terminal; Immunoglobulin E-set